Alginate biosynthesis in Pseudomonas putida KT2440
Subsystem of iJN1463, a genome-scale metabolic model of Pseudomonas putida KT2440. It holds 40 reactions and 23 genes.

reaction | equation | compartment | EC | gene rule | PMID
Glucose-1-phosphate thymidylyltransferase | DTTP + D-Glucose 1-phosphate + H+ => DTDPglucose + Diphosphate | cytosol | 2.7.7.24 | rfbA [PP_1783] | -
DTDPglucose 4,6-dehydratase | DTDPglucose => DTDP-4-dehydro-6-deoxy-D-glucose + H2O | cytosol | 4.2.1.46 | rffG [PP_1785] | -
DTDP-4-dehydrorhamnose 3,5-epimerase | DTDP-4-dehydro-6-deoxy-D-glucose => DTDP-4-dehydro-6-deoxy-L-mannose | cytosol | 5.1.3.13 | rmlC [PP_0265] or rfbC [PP_1782] | -
DTDP-4-dehydrorhamnose reductase | DTDP-4-dehydro-6-deoxy-L-mannose + H+ + Nicotinamide adenine dinucleotide phosphate - reduced => DTDP-L-rhamnose + Nicotinamide adenine dinucleotide phosphate | cytosol | 1.1.1.133 | rfbD [PP_1784] or PP_0500 | -
Mannose-1-phosphate guanylyltransferase (GDP) | GDP + H+ + D-Mannose 1-phosphate => GDP-D-mannose + Phosphate | cytosol | 2.7.7.22 | algA [PP_1277] or PP_1776 | -
GDP mannose 6 dehydrogenase | GDP-D-mannose + H2O + 2 Nicotinamide adenine dinucleotide => GDP D mannuronate + 3 H+ + 2 Nicotinamide adenine dinucleotide - reduced | cytosol | - | algD [PP_1288] | -
GDP-D-mannose dehydratase | GDP-D-mannose => GDP-4-dehydro-6-deoxy-D-mannose + H2O | cytosol | 4.2.1.47 | gmd [PP_1799] | -
GDP 4 dehydro 6 deoxy D mannose reductase | GDP-4-dehydro-6-deoxy-D-mannose + H+ + Nicotinamide adenine dinucleotide phosphate - reduced => GDP D rhamnose + Nicotinamide adenine dinucleotide phosphate | cytosol | - | rmd [PP_1800] | -
Prealginate biosynthesis from KT2440 | 5 GDP D mannuronate [cytosol] + H2O [cytosol] => 5 GDP [cytosol] + 5 H+ [periplasm] + Prealginate KT2440 beta 1 4 linked copolymers of beta D mannuronic acid 5 units [periplasm] | several | - | alg44 [PP_1286] and alg8 [PP_1287] and algK [PP_1285] and algX [PP_1282] | -
Alginate lyase | 4 H2O + Prealginate KT2440 beta 1 4 linked copolymers of beta D mannuronic acid 5 units => 5 D Mannuronate | periplasm | - | algL [PP_1281] | -
Alginate secretion  AlgE dependent | D Mannuronate [periplasm] => D Mannuronate [extracellular space] | several | - | algE [PP_1284] | -
Alginate lyase | H2O + Prealginate KT2440 beta 1 4 linked copolymers of beta D mannuronic acid 5 units => Dimmer of D mannuronate + Trimmer of D mannuronate | periplasm | - | algL [PP_1281] | -
Alginate secretion  AlgE dependent | Dimmer of D mannuronate [periplasm] => Dimmer of D mannuronate [extracellular space] | several | - | algE [PP_1284] | -
Alginate secretion  AlgE dependent | Trimmer of D mannuronate [periplasm] => Trimmer of D mannuronate [extracellular space] | several | - | algE [PP_1284] | -
O Acetylation of Alginate  2 units   acetyl coa dependent | Acetyl-CoA [cytosol] + Prealginate KT2440 beta 1 4 linked copolymers of beta D mannuronic acid 5 units [periplasm] => Coenzyme A [cytosol] + Polymer 5 units of D mannuronate 1units acetylated [periplasm] | several | - | algF [PP_1278] and algI [PP_1280] and algJ [PP_1279] | -
Alginate C5 mannuronate epimerase | Polymer 5 units of D mannuronate 1units acetylated <=> Alginate 1 units of acetylated D mannuronate and 4 units ofL guluronate | periplasm | - | algG [PP_1283] | -
Alginate secretion  AlgE dependent | Alginate 1 units of acetylated D mannuronate and 4 units ofL guluronate [periplasm] => Alginate 1 units of acetylated D mannuronate and 4 units ofL guluronate [extracellular space] | several | - | algE [PP_1284] | -
O Acetylation of Alginate  2 units   acetyl coa dependent | 2 Acetyl-CoA [cytosol] + Prealginate KT2440 beta 1 4 linked copolymers of beta D mannuronic acid 5 units [periplasm] => 2 Coenzyme A [cytosol] + Polymer 5 units of D mannuronate 2 units acetylated [periplasm] | several | - | algI [PP_1280] and algJ [PP_1279] | -
Alginate C5 mannuronate epimerase | Polymer 5 units of D mannuronate 2 units acetylated <=> Alginate 2 units of acetylated D mannuronate and 3 units ofL guluronate | periplasm | - | algG [PP_1283] | -
Alginate secretion  AlgE dependent | Alginate 2 units of acetylated D mannuronate and 3 units ofL guluronate [periplasm] => Alginate 2 units of acetylated D mannuronate and 3 units ofL guluronate [extracellular space] | several | - | algE [PP_1284] | -
O Acetylation of Alginate  3 units   acetyl coa dependent | 3 Acetyl-CoA [cytosol] + Prealginate KT2440 beta 1 4 linked copolymers of beta D mannuronic acid 5 units [periplasm] => 3 Coenzyme A [cytosol] + Polymer 5 units of D mannuronate 3 units acetylated [periplasm] | several | - | algF [PP_1278] and algI [PP_1280] and algJ [PP_1279] | -
Alginate C5 mannuronate epimerase | Polymer 5 units of D mannuronate 3 units acetylated <=> Alginate 3 units of acetylated D mannuronate and 2 units ofL guluronate | periplasm | - | algG [PP_1283] | -
Alginate secretion  AlgE dependent | Alginate 3 units of acetylated D mannuronate and 2 units ofL guluronate [periplasm] => Alginate 3 units of acetylated D mannuronate and 2 units ofL guluronate [extracellular space] | several | - | algE [PP_1284] | -
O Acetylation of Alginate  4 units   acetyl coa dependent | 4 Acetyl-CoA [cytosol] + Prealginate KT2440 beta 1 4 linked copolymers of beta D mannuronic acid 5 units [periplasm] => 4 Coenzyme A [cytosol] + Polymer 5 units of D mannuronate 4 units acetylated [periplasm] | several | - | algF [PP_1278] and algI [PP_1280] and algJ [PP_1279] | -
Alginate C5 mannuronate epimerase | Polymer 5 units of D mannuronate 4 units acetylated <=> Alginate 4 units of acetylated D mannuronate and one unit ofL guluronate | periplasm | - | algG [PP_1283] | -
Alginate secretion  AlgE dependent | Alginate 4 units of acetylated D mannuronate and one unit ofL guluronate [periplasm] => Alginate 4 units of acetylated D mannuronate and one unit ofL guluronate [extracellular space] | several | - | algE [PP_1284] | -
O Acetylation of Alginate  5 units   acetyl coa dependent | 5 Acetyl-CoA [cytosol] + Prealginate KT2440 beta 1 4 linked copolymers of beta D mannuronic acid 5 units [periplasm] => Alginate 5 units of D mannuronate completelly acetylated [periplasm] + 5 Coenzyme A [cytosol] | several | - | algF [PP_1278] and algI [PP_1280] and algJ [PP_1279] | -
Alginate secretion  AlgE dependent | Alginate 5 units of D mannuronate completelly acetylated [periplasm] => Alginate 5 units of D mannuronate completelly acetylated [extracellular space] | several | - | algE [PP_1284] | -
Alginate C5 mannuronate epimerase | Prealginate KT2440 beta 1 4 linked copolymers of beta D mannuronic acid 5 units <=> Beta 1 4 glycosidic 4 beta D mannuronic 1L guluronic acid | periplasm | - | algG [PP_1283] | -
Alginate secretion  AlgE dependent | Beta 1 4 glycosidic 4 beta D mannuronic 1L guluronic acid [periplasm] => Beta 1 4 glycosidic 4 beta D mannuronic 1L guluronic acid [extracellular space] | several | - | algE [PP_1284] | -
Alginate C5 mannuronate epimerase | Prealginate KT2440 beta 1 4 linked copolymers of beta D mannuronic acid 5 units <=> Beta 1 4 glycosidic 3 beta D mannuronic 2L guluronic acid | periplasm | - | algG [PP_1283] | -
Alginate secretion  AlgE dependent | Beta 1 4 glycosidic 3 beta D mannuronic 2L guluronic acid [periplasm] => Beta 1 4 glycosidic 3 beta D mannuronic 2L guluronic acid [extracellular space] | several | - | algE [PP_1284] | -
Alginate C5 mannuronate epimerase | Prealginate KT2440 beta 1 4 linked copolymers of beta D mannuronic acid 5 units <=> Beta 1 4 glycosidic 2 beta D mannuronic 3L guluronic acid | periplasm | - | algG [PP_1283] | -
Alginate secretion  AlgE dependent | Beta 1 4 glycosidic 2 beta D mannuronic 3L guluronic acid [periplasm] => Beta 1 4 glycosidic 2 beta D mannuronic 3L guluronic acid [extracellular space] | several | - | algE [PP_1284] | -
Alginate C5 mannuronate epimerase | Prealginate KT2440 beta 1 4 linked copolymers of beta D mannuronic acid 5 units <=> Beta 1 4 glycosidic 1 beta D mannuronic 4L guluronic acid | periplasm | - | algG [PP_1283] | -
Alginate secretion  AlgE dependent | Beta 1 4 glycosidic 1 beta D mannuronic 4L guluronic acid [periplasm] => Beta 1 4 glycosidic 1 beta D mannuronic 4L guluronic acid [extracellular space] | several | - | algE [PP_1284] | -
Alginate C5 mannuronate epimerase | Prealginate KT2440 beta 1 4 linked copolymers of beta D mannuronic acid 5 units <=> Prealginate KT2440 beta 1 4 linked copolymers of bL guluronic acid 5 units | periplasm | - | algG [PP_1283] | -
Alginate secretion  AlgE dependent | Prealginate KT2440 beta 1 4 linked copolymers of bL guluronic acid 5 units [periplasm] => Prealginate KT2440 beta 1 4 linked copolymers of bL guluronic acid 5 units [extracellular space] | several | - | algE [PP_1284] | -
Phosphomannomutase | D-Mannose 1-phosphate <=> D-Mannose 6-phosphate | cytosol | 5.4.2.8 | cpsG [PP_1777] or algC [PP_5288] | -
Mannose-6-phosphate isomerase | D-Mannose 6-phosphate <=> D-Fructose 6-phosphate | cytosol | 5.3.1.8 | algA [PP_1277] or PP_1776 | -